Organism: Rattus norvegicus
Source: CORUM
Cell line: rat brain
Purification: mass spectrometry studies of complexes
Reference: PMID 16504945

Subunits (2):
- Kcna1 (potassium voltage-gated channel subfamily A member 1): Potassium voltage-gated channel subfamily A member 1
- Kcnab1 (potassium voltage-gated channel subfamily A regulatory beta subunit 1): Voltage-gated potassium channel subunit beta-1

Complex: Kcna1-Kcnab1 complex
Proteomic analysis of rat brain Kv1.1 channels by affinity purification and nano-LC mass spectrometry showed that the Kv1.1 protein is assembled into complexes with a variety of molecules. Kvb1, one of these proteins, was purified with Kv1.1 from CNS plasma membranes and identified by nano-LC mass spectrometry.
Synonyms: Kv1.1-Kvb1 complex
Functions: plasma membrane; potassium channel complex
